Metabolic Profiles Reveal Changes in the Leaves and Roots of Rapeseed (Brassica napus L.) Seedlings under Nitrogen Deficiency
Metabolic Profiles Reveal Changes in the Leaves and Roots of Rapeseed (Brassica napus L.) Seedlings under Nitrogen Deficiency. Xinjie Shen, et al. Int J Mol Sci. 2022 May;23(10):5784. PMC9142919, F6

Schematic presentation of the pathway of certain important metabolites whose accumulation is affected by HN or LN conditions in the leaves and roots of rapeseed. The red represents an increase, while the green represents a decrease. The colored dotted boxes represent important metabolic pathways. The solid black arrow represents a direct reaction, while the black dotted arrow represents an indirect reaction. The asterisk marks indicate that the relative levels of metabolites were significantly different (fold change > 2 or fold change < 5). VIP > 1.
